Pathway: (R)-mevalonate biosynthesis
Organism: Escherichia coli (strain K12)

Class: Metabolic intermediate biosynthesis

Sub-pathway: (R)-mevalonate from acetyl-CoA
Step 1 of 3: Acetyl-CoA acetyltransferase, gene atoB (b2224), UniProt P76461, EC 2.3.1.9
  2 acetyl-CoA = acetoacetyl-CoA + CoA [RHEA:21036]
  Location: Cytoplasm
